From Fly Wings to Targeted Cancer Therapies: A Centennial for Notch Signaling
From Fly Wings to Targeted Cancer Therapies: A Centennial for Notch Signaling. Panagiotis Ntziachristos, et al. Cancer Cell. ;25(3):318-334. PMC4040351, Figure 4

The TGFβ, PI3K, NFκB, and WNT pathways are some of the most important pathways interacting with NOTCH. Notably, Jagged 1 is activated by TGFβ pathway and in turn activates NOTCH receptors in neighboring cells. Phosphorylation of NOTCH from the WNT-induced GSK3β leads to ubiquitination through FBXW7 and final degradation. Also, a classical NOTCH target, HES1, represses PTEN, a competitor of another pathway with oncogenic roles, PI3K, which in turn activates NFκB, a pathway important for leukemia progression. Important parameters of the interactions, such as regulation of NFκB pathway by NOTCH through HES1 action, or the interaction of NOTCH with the WNT member DVL (Dishevelled) protein that inhibits both WNT and NOTCH pathways are not shown in this figure. ICJ1: intracellular part of JAG1, ECJ1: extracellular part of JAG1.

Possible Homo sapiens genes, matched automatically to the figure's text: PTEN, MTOR, JAG1, HES1, CTNNB1, GSK3B
